A compound

Properties:
- Formula: C24H32N4O2
- Exact mass: 408.2525
- Mol weight: 408.54

Classification:
- Phytochemical compounds > Alkaloids > Alkaloids derived from lysine > Quinolizidine alkaloids

Name of this compound: Dimethamine
KEGG compound C10767

Cross-references:
- CAS: 37551-60-3
- PubChem: 12950
- ChEBI: 4605
- KNApSAcK: C00002220
- NIKKAJI: J2.779.576E
